Events in order:
1. Molecular initiating event: Inhibition, 5-hydroxytryptamine transporter (5-HTT; SERT) [molecular level]
2. Key event: Increased, extracellular serotonin [molecular level]
3. Key event: Increased, stimulation of brain serotonin 5-HT1a, 5-HT2c receptors [organ level]
4. Adverse outcome: Inhibition, Feeding [individual level]

Causal links:
- Inhibition, 5-hydroxytryptamine transporter (5-HTT; SERT) leads to Increased, extracellular serotonin (adjacent, evidence high)
- Increased, extracellular serotonin leads to Increased, stimulation of brain serotonin 5-HT1a, 5-HT2c receptors (adjacent, evidence high)
- Increased, stimulation of brain serotonin 5-HT1a, 5-HT2c receptors leads to Inhibition, Feeding (adjacent, evidence moderate)
- Increased, extracellular serotonin leads to Inhibition, Feeding (non-adjacent, evidence moderate)

Prototypical stressors: SSRI (Selective serotonin reuptake inhibitor)

Taxa (evidence): fish (high)
Life stages: All life stages (moderate)
Sex: Unspecific (high)

Name: Inhibition, 5-hydroxytryptamine transporter (5-HTT; SERT) leads to Inhibition, Feeding
Adverse outcome pathway 568, AOP-Wiki

Abstract:
Serotonin reuptake transporter (SERT; 5-hydroxytryptamine transporter; 5-HTT) is a member of the neurotransmitter sodium symporter (NSS)
family that includes the dopamine (DAT), norepinephrine (NET), and Gamma-aminobutyric acid (GABA) transporters (Yang and Gouaux 2021). SERT transports the neurotransmitter serotonin from the synaptic cleft back into presynaptic neurons, a process commonly referred to as reuptake. SERT binds to sodium, then serotonin, then chloride in order to allow transport of serotonin into the neuron, and binding to potassium allows SERT to be released by the cell in outward configuration available for transport of serotonin (Yang and Gouaux 2021). Selective serotonin reuptake inhibitor (SSRI) antidepressants are a class of compounds known to inhibit serotonin reuptake transporter activity resulting in increased extracellular serotonin levels, and enter the aquatic environment when not removed by wastewater treatment (McDonald 2017).
Serotonin (5-HT) is a neurotransmitter which stimulates pathways resulting in a variety of downstream behavior effects including increased stress, increased anxiety, decreased aggression, decreased appetite, increased lethargy, decreased locomotion, learning inhibition, and decreased reproduction (McDonald 2017; Ramsteijn et al. 2020). Activation of different pathways is modulated by different receptors located in different tissue types, with serotonin receptors classified into 7 families and 14 receptor subtypes (McDonald 2017; Barnes et al. 2021).
Inhibition of feeding can be caused by appetite suppression from brain signals, a reduced ability to capture prey, increased lethargy, and reduction in locomotion activity. Increased stimulation of brain serotonin 5-HT1a, 5-HT2c receptors is one mechanism that has been shown to decrease feeding by appetite suppression, in empirical studies that used agonist compounds that block specific serotonin receptors (Ortega et al. 2013; Perez-Maceira et al. 2014; Perez-Maceria et al. 2016; Barnes et al. 2021).

Background:
This Adverse Outcome Pathway (AOP) was developed as part of an Environmental Protection Agency effort to represent putative AOPs from peer-reviewed literature which were heretofore unrepresented in the AOP-Wiki. The originating work for this AOP was: McDonald, M.D. 2017. An AOP analysis of selective serotonin reuptake inhibitors (SSRIs) for fish. Comparative Biochemistry and Physiology, Part C-Toxicology and Pharmacology 197: 19–31. This publication, and the work cited within, were used create and support this AOP and its respective KE and KER pages.
The focus of the originating work was to use an AOP framework to examine inhibition of 5-hydroxytryptamine transporters in fish by selective serotonin reuptake inhibitor (SSRI) toxicants, to review known roles of serotonin receptors to explore mechanisms of action, and to determine toxicity endpoints. McDonald (2017) used the Read-Across Hypothesis, which postulates that pharmaceuticals will cause comparable effects in different taxa if the pathways and targets are evolutionarily and functionally conserved (Rand-Weaver et al. 2013), to link effects of serotonin pathways in fish and mammals.

Development strategy:
The originating authors used an AOP framework to develop pathways related to SSRI exposure in fish, and Read-Across hypothesis to link empirical studies in laboratory mammals to functionally conserved effects in fish.
The scope of the aforementioned EPA project was limited to re-representing the AOP(s) as presented in the originating publication. The literature used to support this AOP and its constituent pages began with the originating publication and followed to the primary, secondary, and tertiary works cited therein. KE and KER page creation and re-use was determined using Handbook principles where page re-use was preferred.

Overall assessment:
1. Support for Biological Plausibility of Key Event Relationships: Is there a mechanistic relationship between KEup and KEdown consistent with established biological knowledge?
Key Event Relationship (KER) | Level of Support Strong = Extensive understanding of the KER based on extensive previous documentation and broad acceptance. Moderate = Support of the relationship based on limited empirical studies, with some uncertainty of the exclusivity of the receptors involved, and acknowledgement of the involvement of additional signaling molecules.
Relationship 3474: Inhibition, 5-hydroxytryptamine transporter (5-HTT; SERT) leads to Increased, extracellular serotonin | Strong support. The relationship between inhibition of 5-hydroxytryptamine transporter (5-HTT; SERT) and increased extracellular serotonin is broadly accepted and supported among fish, laboratory mammal, and fish data.
Relationship 3475: Increased, extracellular serotonin leads to Increased, stimulation of brain 5-HT1a, 5-HT2c receptors | Strong support. The relationship between increased extracellular serotonin and increased stimulation of brain 5-HT1a, 5-HT2c receptors is broadly accepted and supported among fish, laboratory mammal, and fish data.
Relationship 3476: Increased, stimulation of brain 5-HT1a, 5-HT2c receptors leads to Inhibition, feeding | Moderate support. The relationship between increased stimulation of brain 5-HT1a, 5-HT2c receptors and inhibition of feeding is consistent with established empirical studies. The number of studies that link inhibition of feeding to brain 5-HT1a, 5-HT2c receptors is limited, with the stimulation of other serotonin receptors a possible influence on feeding response. In addition, activation of serotonin-induced pathways stimulates production of appetite-regulating neuropeptides, with the observed behavioral effect of reduced feeding.
Overall | Moderate to strong support. Extensive understanding of the relationships between events from empirical studies from fish, laboratory mammals, and humans. More limited support for the exclusivity of brain 5-HT1a, 5-HT2c receptors in inducing inhibition of feeding, and an acknowledgment of the involvement of additional signaling molecules.

Domain of applicability:
Life Stage: Applies to all life stages with developed brain and central nervous systems.
Sex: Applies to both males and females.
Taxonomic: Studied in fish, with similarities expected in laboratory mammals and humans due to evolutionary and functional conservation of serotonin-induced pathways.

Essentiality of the key events:
2. Essentiality of Key Events: Are downstream KEs and/or the AO prevented if an upstream KE is blocked?
Key Event (KE) | Level of Support Strong = Direct evidence from specifically designed experimental studies illustrating essentiality and direct relationship between key events. Moderate = Some evidence from experimental studies supporting the relationship, with additional internal and external environmental factors impacting the relationship.
KE 619 Inhibition, 5-hydroxytryptamine transporter (5-HTT; SERT) | Strong support. Inhibition of 5-hydroxytryptamine transporter (SERT) leads to increased extracellular serotonin. Evidence is available from studies of radiolabeled compounds, enzyme immunoassay, and toxicant studies measuring enzyme activity, protein levels, and movement of serotonin into nerve cells. Best evidence for the essentiality of activation of 5-hydroxytryptamine transporter is through toxicant studies of selective serotonin reuptake inhibitors (SSRIs) that inhibit 5-hydroxytryptamine transporter activity and lead to increased levels of extracellular serotonin, with normal 5-hydroxytryptamine transporter activity in the absence of the SSRI compound. The mechanism in which SERT binds to sodium, then serotonin, then chloride in order to allow transport of serotonin into neurons has been established.
KE 1320 Increased, extracellular serotonin | Strong support. Increased extracellular serotonin (5-HT) leads to increased stimulation of brain 5-HT1a and 5-HT2c receptors. Evidence is available from serotonin addition, enzyme immunoassay, and toxicant studies measuring enzyme activity and protein levels. Families and subclasses of receptors that are stimulated by serotonin have been well-established. Best evidence for the essentiality of increased stimulation specific to brain 5-HT1a and 5-HT2c receptors is in the use of agonist compounds known to block a specific serotonin receptor, and contrasting to treatment without the agonist agent. In some cases the relationship between increased levels of serotonin and increased simulation of serotonin receptors is assumed and study focus placed on downstream effects of activation of serotonin pathways and/or behavior effects.
KE 2308 Increased, stimulation of brain 5-HT1a, 5-HT2c receptors | Moderate support. Increased stimulation of brain 5-HT1a and 5-HT2c receptors leads to inhibition of feeding. Evidence is available from serotonin addition, enzyme immunoassay, toxicant, and behavior studies. Best evidence for essentiality of simulation of brain 5-HT1a and 5-HT2c receptors is in the use of agonist compounds known to block a specific serotonin receptor and observed inhibition of feeding by rate of food intake, and contrasting to treatment without the agonist agent where normal feeding is maintained. Empirical evidence has the caveat that additional signaling molecules are involved in modulating feeding response, and that feeding rate is influenced by both internal and external environmental factors.
KE 1016 Inhibition, feeding | This is the final event of the AOP.
Overall | Moderate to strong support. Direct evidence from empirical studies from fish, laboratory mammals, and humans for all key events. Moderate support for the relationship between simulation of brain 5-HT1a, 5-HT2c receptors and inhibition of feeding because of the influence of additional internal and external environmental factors.

Weight of evidence:
3. Empirical Support for Key Event Relationship: Does empirical evidence support that a change in KEup leads to an appropriate change in KEdown?
Key Event Relationship (KER) | Level of Support Strong = Experimental evidence from exposure to toxicant shows consistent change in both events across taxa and study conditions.
Relationship 3474: Inhibition, 5-hydroxytryptamine transporter (5-HTT; SERT) leads to Increased, extracellular serotonin | Strong support. Inhibition of 5-hydroxytryptamine transporter (SERT) leads to increased extracellular serotonin. Evidence is available from studies of radiolabeled compounds, enzyme immunoassay, and toxicant studies measuring enzyme activity, protein levels, and movement of serotonin into nerve cells. Inhibition of 5-hydroxytryptamine transporter (SERT) occurred earlier in the time-course of exposure than increased extracellular serotonin, and the concentrations that inhibited 5-hydroxytryptamine transporter were equal to or lower than the concentrations that increased extracellular serotonin. Therefore, the data support a causal relationship.
Relationship 3475: Increased, extracellular serotonin leads to Increased, stimulation of brain 5-HT1a, 5-HT2c receptors | Strong support. Increased extracellular serotonin (5-HT) leads to increased stimulation of brain 5-HT1a and 5-HT2c receptors. Evidence is available from serotonin addition, enzyme immunoassay, and toxicant studies measuring enzyme activity and protein levels. Increased extracellular serotonin occurred earlier in the time-course of exposure than increased stimulation of brain 5-HT1a and 5-HT2c receptors, and the concentrations that increased extracellular serotonin were equal to or lower than the concentrations that increased stimulation of brain 5-HT1a and 5-HT2c receptors. Therefore, the data support a causal relationship.
Relationship 3476: Increased, stimulation of brain 5-HT1a, 5-HT2c receptors leads to Inhibition, feeding | Strong support. Increased stimulation of brain 5-HT1a and 5-HT2c receptors leads to inhibition of feeding. Evidence is available from serotonin addition, enzyme immunoassay, toxicant, and behavior studies. Increased stimulation of brain 5-HT1a and 5-HT2c receptors occurred earlier in the time-course of exposure than inhibition of feeding, and the concentrations that increased stimulation of brain 5-HT1a and 5-HT2c receptors were equal to or lower than the concentrations that inhibited feeding. Therefore, the data support a causal relationship.
Overall | Strong support. Evidence from empirical studies shows consistent change in both events including frequent testing in fish and lab mammals, with upstream events occurring earlier in the time-course of exposure and at equal or lower concentrations than downstream events, supporting causal relationships.

Known modulating factors:
Modulating Factor (MF) | Influence or Outcome | KER(s) involved
Selective Serotonin Reuptake Inhibitor (SSRI) | Inhibits reuptake of serotonin by nerve cells by blocking receptors, increases extracellular serotonin. | 3474

References:
Barnes, N.M., Ahern, G.P., Becamel, C., Bockaert, J., Camilleri, M., Chaumont-Dubel, S., Claeysen, S., Cunningham, K.A., Fone, K.C., Gershon, M., Di Giovanni, G., Goodfellow, N.M., Halberstadt, A.L., Hartley, R.M., Hassaine, G., Herrick-Davis, K., Hovius, R., Lacivita, E., Lambe, E..K, Leopoldo, M., Levy, F.O., Lummis, S.C.R, Marin, P., Maroteaux, L., McCreary, A.C., Nelson, D.L., Neumaier, J.F., Newman-Tancredi, A., Nury, H., Roberts, A., Roth, B.L., Roumier, A., Sanger, G.J., Teitler, M., Sharp, T., Villalon, C.M., Vogel, H., Watts, S.W., and Hoyer, D. 2021. International Union of Basic and Clinical Pharmacology. CX. Classification of Receptors for 5-hydroxytryptamine; Pharmacology and Function. Pharmacological Reviews 73(1): 310-520.
McDonald, M.D. 2017. An AOP analysis of selective serotonin reuptake inhibitors (SSRIs) for fish. Comparative Biochemistry and Physiology, Part C-Toxicology and Pharmacology 197: 19–31.
Ortega, V.A., Lovejoy, D.A., and Bernier, N.J. 2013. Appetite-suppressing effects and interactions of centrally administered corticotropin-releasing factor, urotensin I and serotonin in rainbow trout (Oncorhynchus mykiss). Frontiers in Neuroscience 7: 196.
Perez-Maceira, J.J., Mancebo, M.J., and Aldegunde, M. 2014. The involvement of 5-HT-like receptors in the regulation of food intake in rainbow trout (Oncorhynchus mykiss). Comparative Biochemistry and Physiology, Part C-Toxicology and Pharmacology 161: 1–6.
Perez-Maceira, J.J., Otero-Rodino, C., Mancebo, M.J., Soengas, J.L., and Aldegunde, M. 2016. Food intake inhibition in rainbow trout induced by activation of serotonin 5‑HT2C receptors is associated with increases in POMC, CART and CRF mRNA abundance in hypothalamus. Comparative Biochemistry and Physiology, Part B-Biochemical Systems and Environmental Physiology 186(3): 313-321.
Ramsteijn A.S., Van de Wijer, L., Rando, J., van Luijk, J., Homberg, J.R., and Olivier, J.D.A. 2020. Perinatal selective serotonin reuptake inhibitor exposure and behavioral outcomes: A systematic review and meta-analyses of animal studies. Neuroscience and Biobehavior Reviews 114: 53–69.
Rand-Weaver, M., Margiotta-Casaluci, L., Patel, A., Panter, G.H., Owen, S.F., and Sumpter, J.P. 2013. The read-across hypothesis and environmental risk assessment of pharmaceuticals. Environmental Science Technology 47: 11384–11395.
Yang, D. and Gouaux, E. 2021. Illumination of serotonin transporter mechanism and role of the allosteric site. Science Advances 7(49): eabl3857.